MNXR178683: TRANS-RXNAVI-26378.ce

Reaction: Nucleotides [side 1] = Nucleotides [side 2]
Mass and charge balanced. Transport between compartments.
Compounds:
- Nucleotides (MNXM735414; seedM:cpd27689), C5H6O3*4, charge 0, SMILES [*]OC[C@H]1O[C@@H]([*])[C@H]([*])[C@@H]1O[*]

The same reaction in each source database:
- ModelSEED rxn29319 (TRANS-RXNAVI-26378.ce): Nucleotides [outside] = Nucleotides [inside]
